Possible Mus musculus genes, matched automatically to the figure's text: ag, Atm, Wrn

Caption: This figure depicts the major type of nuclear DNAdamages (by stressors) and repair pathways involved in eukaryotic cells including damage recognition, lesion excision;, processing, synthesis of new bases and ligation (left panel). The major repair processes include the mismatch DNA repair (MMR), double strand break repair (DSBR), base excision repair (BER), nucleotide excision repair (NER) and single-strand breaks repair (SSBR). Key players of each step include damage recognition by proteins like glycosylases, lesion excision by nucleases, synthesis of new bases by polymerases and ligation of nicks by ligases. Double strand breaks (DSB) on DNA caused by stressors like UV and ionizing radiation are specifically recognized and repaired by the players of the DSB repair (DSBR) pathway, that includes either non-homologous end joining (NHEJ) or homologous recombination (HR), depending on the cell-type and stages of cell cycle involved.
Paper: Mitophagy and DNA Damage Signaling in Human Aging. Mansi Babbar, et al. Mech Ageing Dev. ;186:111207-111207. PMC7047626, F1
Pathway figure: Mitophagy and DNA Damage Signaling in Human Aging
